Automatic matches of the figure's words to Homo sapiens gene names (unchecked): IGF1, TSC2, TSC1, GSK3B

Caption: Hormones such as insulin and insulin-like growth factor 1 (IGF-1) stimulate protein synthesis through both the Akt/mTORC1 signaling pathway and activation of eIF2B, while amino acids activate mTORC1 signaling through the Rag proteins. Cell signaling pathways are depicted by black lines (arrows represent stimulatory pathways; lines with blunt ends represent inhibitory). Skeletal muscle wasting diseases, including sarcopenia, cachexia, disuse, sepsis, and chronic kidney disease (CKD), impair signaling through these pathways at specific steps depicted by gray lines.
Paper: Regulation of Muscle Protein Synthesis and the Effects of Catabolic States. Bradley S. Gordon, et al. Int J Biochem Cell Biol. ;45(10):2147-2157. PMC3759561, F1
Pathway figure: Regulation of Muscle Protein Synthesis and the Effects of Catabolic States
